Ligand: [Leu31,Pro34]NPY (pig)
Type: peptide

Targets:
Y1 receptor [Npy1r] (agonist, full agonist; pIC50 8.4; rat; PMID 10694200)
Y2 receptor [NPY2R] (agonist, full agonist; pKi 6.1; human; PMID 8632753)
Y4 receptor [Npy4r] (agonist, full agonist; pIC50 8.4; rat; PMID 10694200)
Y5 receptor [NPY5R] (agonist, full agonist; pKi 9.1; human; PMID 8824284)
Y5 receptor [Npy5r] (agonist, full agonist; pKi 8.6-9.3; rat; PMID 8824284, 12890716)